Peptidoglycan biosynthesis in Chlorobium phaeobacteroides (strain BS1)

Class: Cell wall biogenesis

Member: D-alanine--D-alanine ligase, gene ddl (Cphamn1_1004), UniProt B3EQ14, EC 6.3.2.4
  2 D-alanine + ATP = D-alanyl-D-alanine + ADP + phosphate + H(+) [RHEA:11224]
  Cofactors: Mg(2+), Mn(2+)
  Location: Cytoplasm
  Evidence for the pathway: by sequence model
Member: Phospho-N-acetylmuramoyl-pentapeptide-transferase, gene mraY (Cphamn1_2525), UniProt B3EQC1, EC 2.7.8.13
  UDP-N-acetyl-alpha-D-muramoyl-L-alanyl-gamma-D-glutamyl-meso-2,6-diaminopimeloyl-D-alanyl-D-alanine + di-trans,octa-cis-undecaprenyl phosphate = di-trans,octa-cis-undecaprenyl diphospho-N-acetyl-alpha-D-muramoyl-L-alanyl-D-glutamyl-meso-2,6-diaminopimeloyl-D-alanyl-D-alanine + UMP [RHEA:28386]
  Cofactors: Mg(2+)
  Location: Cell inner membrane; Multi-pass membrane protein
  Evidence for the pathway: by sequence model
Member: UDP-N-acetylmuramate--L-alanine ligase, gene murC (Cphamn1_2521), UniProt B3EQB7, EC 6.3.2.8
  UDP-N-acetyl-alpha-D-muramate + L-alanine + ATP = UDP-N-acetyl-alpha-D-muramoyl-L-alanine + ADP + phosphate + H(+) [RHEA:23372]
  Location: Cytoplasm
  Function: Cell wall formation.
  Evidence for the pathway: by sequence model
Member: UDP-N-acetylmuramoylalanine--D-glutamate ligase, gene murD (Cphamn1_2524), UniProt B3EQC0, EC 6.3.2.9
  UDP-N-acetyl-alpha-D-muramoyl-L-alanine + D-glutamate + ATP = UDP-N-acetyl-alpha-D-muramoyl-L-alanyl-D-glutamate + ADP + phosphate + H(+) [RHEA:16429]
  Location: Cytoplasm
  Function: Cell wall formation. Catalyzes the addition of glutamate to the nucleotide precursor UDP-N-acetylmuramoyl-L-alanine (UMA).
  Evidence for the pathway: by sequence model
